Pathway: ADP-L-glycero-beta-D-manno-heptose biosynthesis
Organism: Actinobacillus pleuropneumoniae serotype 3 (strain JL03)

Class: Nucleotide-sugar biosynthesis

Sub-pathway: ADP-L-glycero-beta-D-manno-heptose from D-glycero-beta-D-manno-heptose 7-phosphate
Step 4 of 4: ADP-L-glycero-D-manno-heptose-6-epimerase, gene hldD (APJL_1742), UniProt B0BSD7, EC 5.1.3.20
  ADP-D-glycero-beta-D-manno-heptose = ADP-L-glycero-beta-D-manno-heptose [RHEA:17577]
  Cofactors: NADP(+)
  Function: Catalyzes the interconversion between ADP-D-glycero-beta-D-manno-heptose and ADP-L-glycero-beta-D-manno-heptose via an epimerization at carbon 6 of the heptose.
  Evidence for the pathway: by sequence model
